MNXR184803: mycocyclosin synthase

Reaction: cyclo(L-tyrosyl-L-tyrosyl) (MNXM104162) + 2 H(+) (MNXM1) + 2 Reduced-ferredoxins (MNXM681091) + O2 (MNXM735438) = mycoclysin (MNXM106798) + 2 Oxidized-ferredoxins (MNXM588581) + 2 H2O (WATER)
Mass and charge balanced.
Compounds:
- cyclo(L-tyrosyl-L-tyrosyl) (MNXM104162; chebi:65063), C18H18N2O4, charge 0, SMILES O=C1N[C@@H](CC2=CC=C(O)C=C2)C(=O)N[C@H]1CC1=CC=C(O)C=C1
- H(+) (MNXM1; mnx:PROTON), H, charge 1, SMILES [H+]
- Reduced-ferredoxins (MNXM681091; seedM:cpd28082), Fe2S2*8, charge 5, SMILES [*][*][Fe+2]1([*][*])S[Fe+3]([*][*])([*][*])S1
- O2 (MNXM735438; chebi:15379), O2, charge 0, SMILES O=O
- mycoclysin (MNXM106798; chebi:71596), C18H16N2O4, charge 0, SMILES O=C1N[C@H]2CC3=CC(=C(O)C=C3)C3=C(O)C=CC(=C3)C[C@@H]1NC2=O
- Oxidized-ferredoxins (MNXM588581; seedM:cpd27757), Fe2S2*8, charge 6, SMILES [*][*][Fe+3]1([*][*])S[Fe+3]([*][*])([*][*])S1
- H2O (WATER; mnx:WATER), H2O, charge 0, SMILES [H]O[H]
EC numbers: 1.14.19.70 (mycocyclosin synthase)

The same reaction in each source database:
- ModelSEED rxn42808: O2 + 2 H+ + 2 Reduced-ferredoxins + Cyclo(L-tyrosyl-L-tyrosyl) = 2 H2O + 2 Oxidized-ferredoxins + Mycocyclosin
